Organisms with evidence: Campylobacter jejuni, Campylobacter jejuni jejuni 81116, Vibrio alginolyticus, Vibrio alginolyticus NBRC 15630 = ATCC 17749, Vibrio cholerae, Vibrio parahaemolyticus, Vibrio vulnificus, Vibrio vulnificus CMCP6
Source: MetaCyc
The source copy stores no step order; order and directions below are inferred from shared metabolites.

Reaction steps:
1. L-aspartate + ATP => L-aspartyl-4-phosphate + ADP (EC 2.7.2.4)
   enzyme: aspartokinase [Corynebacterium glutamicum], encoded by lysCβ (Cgl0251)
   enzyme: aspartate kinase I [Bacillus subtilis], encoded by dapG (BSU16760); inhibited by meso-diaminopimelate; located in cytosol
   enzyme: aspartate kinase [Escherichia coli], encoded by thrA (b0002); activated by L-homoserine; inhibited by L-threonine (competitive), L-lysine
   enzyme: aspartate kinase [Methanocaldococcus jannaschii], encoded by MJ0571; cofactors: Mg2+; inhibited by L-threonine (competitive)
   enzyme: aspartate kinase [Escherichia coli], encoded by lysC (b4024); inhibited by L-lysine (allosteric), S-(2-aminoethyl)-L-cysteine, L-leucine; located in cytosol
   enzyme: aspartate kinase [Escherichia coli], encoded by metL (b3940); located in cytosol
   enzyme: aspartate kinase [Arabidopsis thaliana], encoded by AK3 (At3g02020)
   enzyme: aspartate kinase II [Bacillus subtilis], encoded by lysCβ (BSU28470); activated by ammonium, K+; inhibited by L-lysine (noncompetitive)
   enzyme: aspartokinase [Halomonas elongata DSM 2581], encoded by lysC (E1V8H0)
   enzyme: aspartate kinase III [Bacillus subtilis], encoded by yclM (BSU03790); activated by L-threonine (allosteric); inhibited by L-lysine (noncompetitive)
2. L-aspartyl-4-phosphate + NADPH + H+ <=> L-aspartate 4-semialdehyde + phosphate + NADP+ (EC 1.2.1.11)
   enzyme: aspartate-semialdehyde dehydrogenase [Methanocaldococcus jannaschii], encoded by asd (MJ0205)
   enzyme: aspartate semialdehyde dehydrogenase [Arabidopsis thaliana], encoded by AT1G14810 (Q8VYI4)
   enzyme: aspartate-β-semialdehyde dehydrogenase [Vibrio cholerae], encoded by asd (VC_2036)
   enzyme: aspartate-semialdehyde dehydrogenase [Halomonas elongata DSM 2581], encoded by asd (E1VB58); inhibited by formaldehyde
   enzyme: aspartate-semialdehyde dehydrogenase [Escherichia coli], encoded by asd (b3433); inhibited by glutathione, boric acid, 5,5'-dithio-bis-2-nitrobenzoate, ammonium, Na+, L-2-amino-4-oxo-5-chloropentanoate (competitive), K+, iodoacetate (noncompetitive), p-hydroxymercuribenzoate (noncompetitive), tris, N-ethylmaleimide (noncompetitive), L-cystine; located in cytosol
   enzyme: aspartate semialdehyde dehydrogenase [Bacillus subtilis], encoded by asd (BSU16750)
3. L-aspartate 4-semialdehyde + putrescine + NADPH + H+ => carboxyspermidine + H2O + NADP+ (EC 1.5.1.43)
   enzyme: carboxyspermidine dehydrogenase [Campylobacter jejuni], encoded by C8J_0166 (A0A1J6U6V7)
   enzyme: carboxyspermidine dehydrogenase [Vibrio alginolyticus NBRC 15630 = ATCC 17749], encoded by nspC (A0A0H0Y814)
   enzyme: carboxyspermidine dehydrogenase [Vibrio cholerae], encoded by VC1624 (VC_1624)
4. carboxyspermidine + H+ => spermidine + CO2 (EC 4.1.1.96)
   enzyme: carboxyspermidine decarboxylase [Campylobacter jejuni], encoded by C8J_1418; cofactors: pyridoxal 5'-phosphate
   enzyme: carboxyspermidine decarboxylase [Vibrio vulnificus], encoded by VVI_3048 (VV1_3048)
   enzyme: carboxyspermidine decarboxylase [Vibrio alginolyticus NBRC 15630 = ATCC 17749], encoded by nspC (Q56575)

Genes (15): lysCβ, dapG, thrA, MJ0571, lysC, metL, AK3, yclM, asd, AT1G14810, C8J_0166, nspC, VC1624, C8J_1418, VVI_3048

The pathway described above is: spermidine biosynthesis II

Identifier: PWY-6559
Pathway class: Spermidine Biosynthesis
Part of: superpathway of polyamine biosynthesis III
Expected taxonomic range: Bacteria
Key reactions: carboxyspermidine decarboxylase; carboxyspermidine synthase
References: PMID 22025614, 19196710, 20675472, 15983049, 20194510

Summary:
General Background

Polyamines are found in bacteria, archaea and eukaryotes and are necessary for normal cellular physiology. They include the diamine putrescine, the triamines spermidine, norspermidine (sym-norspermidine) and sym-homospermidine (homospermidine), and the tetraamine spermine (in [PMID 20194510] and in [PMID 19196710]).

Several independent pathways have been identified for the biosynthesis of spermidine. In pathway spermidine biosynthesis I, S-adenosyl 3-(methylthio)propylamine (decarboxylated S-adenosyl-L-methionine) donates an aminopropyl group to putrescine to form spermidine in a reaction catalyzed by spermidine synthase. This pathway is found in most eukaryotes and archaea and in many bacteria.

In this pathway variant, spermidine biosynthesis II, L-aspartate-semialdehyde donates a carboxyaminopropyl group to putrescine to form carboxyspermidine. This reaction is catalyzed by either carboxynorspermidine/carboxyspermidine dehydrogenase (CANSDH) or carboxyspermidine dehydrogenase (CASDH) depending upon species. Likewise, the subsequent decarboxylation of carboxyspermidine to produce spermidine is catalyzed by either carboxynorspermidine/carboxyspermidine decarboxylase (CANSDC) or carboxyspermidine decarboxylase (CASDC) [PMID 19196710, 22025614] and in [PMID 20194510].

A spermidine biosynthetic pathway found in hyperthermophiles involves N1-(3-aminopropyl)agmatine as an intermediate [PMID 20675472, 15983049] (see pathway spermidine biosynthesis III). In addition, some bacteria biosynthesize the triamine sym-homospermidine rather than spermidine [PMID 20194510] (see pathway homospermidine biosynthesis).

About This Pathway

This spermidine biosynthetic pathway is based on both bioinformatic and genetic analysis [PMID 19196710, 22025614]. In this pathway Vibrio cholerae is thought to utilize putrescine derived from either pathway putrescine biosynthesis I or putrescine biosynthesis III [PMID 19196710]. Campylobacter jejuni was shown to utilize putrescine derived from pathway putrescine biosynthesis II [PMID 22025614].

Some bacteria lack orthologs for the spermidine biosynthetic enzymes S-adenosylmethionine decarboxylase (EC 4.1.1.50) and spermidine synthase (EC 2.5.1.16) (see pathway spermidine biosynthesis I). Instead, Vibrio cholerae was shown to possess carboxynorspermidine/carboxyspermidine dehydrogenase (CANSDH) and carboxynorspermidine/carboxyspermidine decarboxylase (CANSDC). A clustered pair of genes encoding CANSDH and CANSDC was found to be widespread in the α-, β-, γ-, δ- and ε-proteobacteria, firmicutes and a candidate division TG-1, suggesting that this pathway for spermidine biosynthesis may be widely used. In Vibrio cholerae these enzymes were shown to be utilized for the biosynthesis of both spermidine (this pathway) and norspermidine (see pathway norspermidine biosynthesis) [PMID 19196710].

In Campylobacter jejuni however, the CANSDH and CANSDC orthologs were identified as carboxyspermidine dehydrogenase (CASDH) and carboxyspermidine decarboxylase (CASDC). spermidine was the only polyamine found in this organism, leading to the conclusion that Campylobacter jejuni does not synthesize norspermidine. Orthologs of CASDH and CASDC were also identified in many other bacterial phyla which include important human pathogens, human gut microbiome species, and deep sea hydrothermal vent species. These orthologs were often found to be clustered with putrescine biosynthetic genes, which also suggests their role in spermidine biosynthesis rather than norspermidine biosynthesis [PMID 22025614].

It was shown that in Campylobacter jejuni, CASDC activity is critical for growth. It was also shown that the function provided by spermidine in cell proliferation can be replaced by sym-homospermidine (or to a lesser extent norspermidine). Deletion mutants of all except one enzyme in the pathway abolished spermidine biosynthesis. The exception was CASDH, which showed a large accumulation of spermidine. It was suggested that a metabolic bypass was operative and that CASDH is a rate-limiting enzyme that regulates spermidine levels. It was also noted that the multiple spermidine biosynthetic pathways found in bacteria offer an opportunity for antimicrobial drug development [PMID 22025614].
